# GK-III-A,B,C
KEGG glycan G01039
Also called: (Glc4Ac6Ac)1 (Xyl)2

Properties:
Mass: 528.5
Composition: (Glc4Ac6Ac)1 (Xyl)2

Cross-references:
CCSD
:
28138
28140
40944
40945
40946
GlyTouCan:
G21444RJ
JCGGDB:
JCGG-STR008468
